HLX: pathway-derived functional interactions
Reactome functional interaction network. Organism: Homo sapiens.

- HLX acts on [activation] STAT4.
- HLX is acted on by [expression control] CTBP2, SUZ12, TCF12.
- HLX is functionally linked, without direction, to [same reaction] IL12A, IL12B, IL12RB1, IL12RB2, IL18, IL18R1, IL18RAP, JAK2, TYK2.